Reaction: UDP-N-acetyl-D-glucosamine + G13027 <=> UDP + G13087
KEGG reaction R11407

Equation:
UDP-N-acetyl-D-glucosamine + G13027 <=> UDP + G13087

Pathways:
Mannose type O-glycan biosynthesis (map00515)
Metabolic pathways (map01100)

Modules:
O-glycan biosynthesis, mannose type (core M3) (M00872)

Enzymes:
protein O-mannose beta-1,4-N-acetylglucosaminyltransferase (EC 2.4.1.312)

Orthologs:
protein O-mannose beta-1,4-N-acetylglucosaminyltransferase (POMGNT2, GTDC2, K18207): human POMGNT2

Cross-references:
RHEA: 37666
